Toll-Like Receptor Signaling in Vertebrates: Testing the Integration of Protein, Complex, and Pathway Data in the Protein Ontology Framework
Toll-Like Receptor Signaling in Vertebrates: Testing the Integration of Protein, Complex, and Pathway Data in the Protein Ontology Framework. Cecilia Arighi, et al. PLoS One. 2015;10(4):e0122978. PMC4404318, F1

Proteins are shown as colored shapes, LPS as a cluster of open circles, and dsRNA as intertwined black lines. Entities and interactions for which there is not consistent evidence of conservation between species are shown as dotted outlines in the species for which there is no evidence for their function.

Possible Homo sapiens genes, matched automatically to the figure's text: TLR4, TLR3, CD14, TIRAP, BTK, MYD88, TRAF6, TRAF3, IRF3, IRF7
Possible Mus musculus genes, matched automatically to the figure's text: Tlr4, Tlr3, Cd14, Tirap, Btk, Myd88, Traf6, Traf3, Irf3, Irf7
